MNXR112557: 9alpha-copalyl-diphosphate diphosphate-lyase (9beta-pimara-7,15-diene-forming)

Reaction: diphosphate + 9beta-pimara-7,15-diene = 9alpha-copalyl diphosphate
Mass and charge balanced.
Compounds:
- diphosphate (MNXM11; chebi:33019), HO7P2, charge -3, SMILES [H]OP(=O)([O-])OP(=O)([O-])[O-]
- 9beta-pimara-7,15-diene (MNXM1807; chebi:50067), C20H32, charge 0, SMILES C=C[C@]1(C)CC[C@@H]2C(=CC[C@H]3C(C)(C)CCC[C@]23C)C1
- 9alpha-copalyl diphosphate (MNXM719; chebi:58622), C20H33O7P2, charge -3, SMILES C=C1CC[C@H]2C(C)(C)CCC[C@]2(C)[C@@H]1CC/C(C)=C/COP(=O)([O-])OP(=O)([O-])[O-]
EC numbers: 4.2.3.35 (syn-pimara-7,15-diene synthase)

The same reaction in each source database:
- KEGG R09117 (9alpha-copalyl-diphosphate diphosphate-lyase (9beta-pimara-7,15-diene-forming)): 9alpha-Copalyl diphosphate <=> 9beta-Pimara-7,15-diene + Diphosphate
- MetaCyc RXN-4883: 9alpha-copalyl diphosphate => (-)-9beta-pimara-7,15-diene + diphosphate
- Rhea 25560: 9alpha-copalyl diphosphate = 9beta-pimara-7,15-diene + diphosphate
- ModelSEED rxn15982 (9alpha-Copalyl-diphosphate diphosphate-lyase (9beta-pimara-7,15-diene-forming); 9alpha-copalyl-diphosphate diphosphate-lyase (9beta-pimara-7,15-diene-forming); 9beta-pimara-7,15-diene synthase; OsDTS2; OsKS4; R09117; syn-pimara-7,15-diene synthase): syn-Copalyl diphosphate = PPi + H+ + 9beta-Pimara-7,15-diene
- ModelSEED rxn24024 (9beta-pimara-7,15-diene synthase; 9alpha-Copalyl-diphosphate diphosphate-lyase (9beta-pimara-7,15-diene-forming); 9alpha-copalyl-diphosphate diphosphate-lyase (9beta-pimara-7,15-diene-forming); OsDTS2; OsKS4; RXN-4883.d; syn-pimara-7,15-diene synthase): syn-Copalyl diphosphate = PPi + H+ + 9beta-Pimara-7,15-diene
